FAD biosynthesis in Methanococcus vannielii (strain ATCC 35089 / DSM 1224 / JCM 13029 / OCM 148 / SB)

Class: Cofactor biosynthesis

Sub-pathway: FAD from FMN
Step 1 of 1: FAD synthase, gene ribL (Mevan_0246), UniProt A6UNT3, EC 2.7.7.2
  FMN + ATP + H(+) = FAD + diphosphate [RHEA:17237]
  Cofactors: a divalent metal cation
  Function: Catalyzes the transfer of the AMP portion of ATP to flavin mononucleotide (FMN) to produce flavin adenine dinucleotide (FAD) coenzyme.
  Evidence for the pathway: by sequence model
